Organism: Homo sapiens
Source: OmniPath curated transcription factor targets

Targets, with the resources that list them (2):
- IRF8 (interferon regulatory factor 8): KEGG-MEDICUS
- IGFBP1 (insulin like growth factor binding protein 1): KEGG-MEDICUS

Transcription factor: MED14 (mediator complex subunit 14)
